Pathway figure: Mergeomics 2.0: a web server for multi-omics data integration to elucidate disease networks and predict therapeutics
Paper: Mergeomics 2.0: a web server for multi-omics data integration to elucidate disease networks and predict therapeutics. Jessica Ding, et al. Nucleic Acids Res. 2021 Jul 2;49(W1):W375-W387. PMC8262738, F3
Automatic matches of the figure's words to Homo sapiens gene names (unchecked): FYN, RUNX3, VCAN, UCP2, CR2, OAS2, MS4A1, IL2RG, TAM, VOPP1, LTA, FPR3, BTN3A1, FAS, SELL, CD48, BTK, BTN3A2, GRB2, GZMK, SYK, HLA-E, ICAM2, GZMA, LTBR, LAT, SP140, CD2, TNFSF13, NFKB2, SAG, CD3E, GPR18, KLRB1, CD14, CCL18, MAP3K4, FMNL1, ITK, CFP, TNF, EPOR, CD3D

Caption: Top KDs network visualization. Screenshot of the in-browser interactive network visualization (using Cytoscape.js) directed from the KDA results page. The colors of the nodes represent member genes of a disease-associated pathway. The diamond shaped nodes represent KD genes, where the border color represents the top pathway that is regulated by the KD. If a node has multiple colors, it is part of two or more disease-associated pathways, and if a node is grey, it does not belong to the disease pathways (non-member genes) but is present in the input network.
